MNXR100649: L-Histidine exchange

Reaction: L-histidine [side 1] = L-histidine [side 2]
Mass and charge balanced. Transport between compartments.
Compounds:
- L-histidine (MNXM1107769; chebi:57595), C6H9N3O2, charge 0, SMILES [NH3+][C@@H](CC1=CNC=N1)C(=O)[O-]

The same reaction in each source database:
- BiGG EX_his__L_e (L-Histidine exchange): L-Histidine [model boundary] = L-Histidine [extracellular]
- BiGG HIStex (L-histidine transport via diffusion (extracellular to periplasm)): L-Histidine [periplasm] = L-Histidine [extracellular]
- BiGG HIStiDF (L-histidine transport via diffusion (extracellular to cytosol)): L-Histidine [cytosol] = L-Histidine [extracellular]
- BiGG SK_his__L_c (Sink his L): L-Histidine [model boundary] = L-Histidine [cytosol]
- BiGG r1067 (Vesicular transport): L-Histidine [cytosol] = L-Histidine [lysosome]
- Rhea 72807: L-histidine(out) = L-histidine(in)
- SABIO-RK 13472: L-Histidine [inside] <=> L-Histidine [outside]
- ModelSEED rxn08721 (L-histidine transport via diffusion (extracellular to periplasm); EX_his_L_e; HIStex; L-histidine transport via diffusion): L-Histidine [inside] = L-Histidine [outside]
- ModelSEED rxn10932 (TRANS-RXNBWI-115362.ce.maizeexp.HIS_HIS; EX_his_L_e; L-histidine transport via diffusion): L-Histidine [outside] = L-Histidine [inside]
- ModelSEED rxn31972 (EX_his_L_e; L-histidine transport via diffusion; TR_met877_c_p): L-Histidine [inside] = L-Histidine [outside]
- ModelSEED rxn31976 (EX_his_L_e; L-histidine transport via diffusion; TR_met877_c_m): L-Histidine [inside] = L-Histidine [outside]
- VMH HISCAT1: L-histidine [cytosol] => L-histidine [extracellular]
- VMH HISCAT1pp: L-histidine [cytosol] => L-histidine [periplasm]
- VMH HIS_Ltex: L-histidine [extracellular] => L-histidine [periplasm]
- VMH HIStiDF: L-histidine [extracellular] => L-histidine [cytosol]
- VMH r1067: L-histidine [lysosome] => L-histidine [cytosol]
